JAZF1-AS1: innate immunity interactions
Curated in InnateDB. Organism: Homo sapiens.

JAZF1-AS1 interacts with POLR2F (transcriptional regulation; JAZF1-AS1 dna). chromatin immunoprecipitation assay, lymphocyte, Burkitt lymphoma cell line, PMID 23994473